Relations of Homo sapiens MDM2 in Comparative Toxicogenomics Database, through Pathway Commons
This database curates links between chemicals and genes. Its gene-to-gene pairs are inferred by rule, often only because both genes are linked to the same chemical, so the cited papers may not show a direct effect.

MDM2 changes the state of FOXO3 [PMID 20840854]; TP53 [PMID 8319905, 9153395, 9153396, 9450543, 9824166, 10347217 and 21 more].
MDM2 controls expression of CDKN1A [PMID 17332326]; FOXO3 [PMID 25431082]; TP53 [PMID 20840854, 28013216].
MDM2 has its expression controlled by AGT; DAPK1 [PMID 30177839]; EIF4E [PMID 19560264]; ERCC4 [PMID 29462690]; ETS1 [PMID 30177839]; IFNA1 [PMID 17959036]; IFNA13 [PMID 17959036]; IKBKB [PMID 30177839]; MAPK1 [PMID 28785074]; NOG [PMID 27188386]; PVT1 [PMID 35213076]; SETD7 [PMID 26317544]; TGFB1 [PMID 30165855]; TP53 [PMID 7651818, 8319905, 10837373, 12138177, 15546879, 16439685 and 12 more].
MDM2 has its state changed by ABCB1 [PMID 15861398, 19351845]; ABCG2 [PMID 19232821, 19351845]; AKR1B1 [PMID 19351845, 37257577]; AKR1C3 [PMID 21552291, 21910479]; AKR7A2 [PMID 21552291, 21910479]; ALB [PMID 11961005, 21552291]; ALOX5 [PMID 10698703, 21552291]; AOC3 [PMID 16081681, 21552291]; APP [PMID 12192006, 21552291, 24276282]; AQP7 [PMID 11972053, 30177839, 32406909]; AQP9 [PMID 11972053, 19341753, 30177839, 32406909]; AS3MT [PMID 28537708, 30177839, 32406909]; ATP7A [PMID 21552291, 29058724]; CA1 [PMID 16965791, 23720494]; CAT [PMID 7491977, 9825118, 11297530, 11641398, 18930813, 19231354 and 7 more]; CSF2 [PMID 21552291, 37871686]; CTSL [PMID 23968587, 30177839, 32406909]; CXCL8 [PMID 15625077, 28238931]; CYP1A1 [PMID 21552291, 25061110]; CYP1A2 [PMID 21552291, 25061110]; CYP2C9 [PMID 21552291, 25061110]; CYP2D6 [PMID 21552291, 25061110]; CYP2E1 [PMID 21552291, 25061110]; CYP3A4 [PMID 21552291, 25061110]; CYP4A11 [PMID 21552291, 25061110].
MDM2 has its state changed by DCXR [PMID 21552291, 28595002]; EGF [PMID 1502195, 15542774, 16965791]; GPX1 [PMID 8824885, 21552291]; GSTO1 [PMID 16930657, 30177839, 32406909]; HSPA1A [PMID 15625077, 31730894]; HSPA1B [PMID 16513158, 16965791]; HTN3 [PMID 18975018, 21552291]; IAPP [PMID 21552291, 23793354]; IFNA1 [PMID 16005709, 16965791]; IFNA13 [PMID 16005709, 16965791]; IFNG [PMID 16965791, 19306086, 21552291, 24518246]; IGF1 [PMID 21552291, 22843358]; IL13 [PMID 21552291, 24518246]; IL1A [PMID 1502195, 9278552, 16965791]; IL1B [PMID 1502195, 10802230, 16965791, 21552291]; IL6 [PMID 16513158, 16965791, 20471814, 21333594]; INS [PMID 21552291, 22031853]; LEP [PMID 10965932, 16965791]; MAPK3 [PMID 20840854]; MCOLN1 [PMID 16965791, 20864526]; MIR182 [PMID 16965791, 22045813]; MIR183 [PMID 16965791, 22045813]; MIR96 [PMID 16965791, 22045813]; NBDY [PMID 16965791, 23720494]; NGB [PMID 16965791, 19154338].
MDM2 has its state changed by NQO1 [PMID 9343371, 15044633, 21552291]; PNP [PMID 12928150, 19248796, 30177839, 32406909]; POR [PMID 20561902, 21215309, 21552291, 25061110, 27558805, 29058724]; PPCDC [PMID 16965791, 23720494]; PRDX1 [PMID 21552291]; PRKCD [PMID 21552291, 25523949]; PRNP [PMID 17112476, 21552291]; PSEN1 [PMID 16965791, 21239495]; PTK2 [PMID 12393500]; RPS27A [PMID 30272249]; SIRT6 [PMID 21552291, 36356655]; SLC11A2 [PMID 16965791, 19306086]; SLC22A4 [PMID 19351845, 37453608]; SLC22A5 [PMID 19351845, 37453608]; SLC29A4 [PMID 19351845, 37453608]; SLC30A1 [PMID 16965791, 18615482]; SLC30A2 [PMID 16965791, 17065149, 17126599, 17349999, 19494234, 19496757]; SLC30A3 [PMID 16965791, 17349999]; SLC30A5 [PMID 16965791, 17234632]; SLC30A8 [PMID 16965791, 16984975]; SLC31A1 [PMID 21552291, 25594011]; SLC39A1 [PMID 11301334, 12888280, 14525987, 15322118, 16965791, 17126599 and 1 more]; SLC39A4 [PMID 12801924, 14709598, 15322118, 16965791, 17126599, 17202136]; SLC39A6 [PMID 12839489, 16965791, 17126599, 18272141]; SLC39A8 [PMID 16965791, 18390834].
MDM2 has its state changed by SLC45A4 [PMID 21552291, 29058724]; SLC9A1 [PMID 19351845]; SLCO1B1 [PMID 16479312, 30177839, 32406909]; SNCA [PMID 21552291]; SOD1 [PMID 8824885, 21552291]; SOD2 [PMID 10464329, 11297530, 12538496, 16162655, 16910777, 18930813 and 5 more]; TNF [PMID 7532385, 7534305, 9374527, 10802230, 12723939, 16513158 and 5 more]; TRPM7 [PMID 16965791, 30770447]; TRPV5 [PMID 16965791, 23968883]; TRPV6 [PMID 16965791, 21146870]; VEGFA [PMID 21552291, 31162603].
MDM2 is affected by (+)-catechin [PMID 23706674]; (-)-demecolcine [PMID 23649840]; (S)-naringenin [PMID 36235125]; 1,10-phenanthroline [PMID 19502547]; 1-nitropyrene [PMID 10837373, 22044530]; 17alpha-ethynylestradiol [PMID 12168835]; 17beta-estradiol [PMID 12168835, 17622325, 23684557, 30165855]; 2,2',3,3',6,6'-hexachlorobiphenyl [PMID 19751709]; 2,2',4,4',5,5'-hexachlorobiphenyl [PMID 19751709, 20840854]; 2,2',4,4'-tetrachlorobiphenyl [PMID 19751709]; 2,2',5,5'-tetrachlorobiphenyl [PMID 19751709]; 2,3,7,8-tetrachlorodibenzodioxine [PMID 12167310, 15459018, 16039398, 19578757, 19751709, 21041162 and 4 more]; 2-(2-amino-3-methoxyphenyl)chromen-4-one [PMID 25744307, 28785074]; 3,3',4,4',5-pentachlorobiphenyl [PMID 19751709, 20840854]; 3,4,8-Trimethyl-1H,2H,3H-imidazo[4,5-F]quinoxalin-2-imine [PMID 23810796]; 4-hydroperoxycyclophosphamide [PMID 18034189]; 4-hydroxyphenyl retinamide [PMID 16570282]; 5-aza-2'-deoxycytidine [PMID 17145863]; 5-azacytidine [PMID 20823114]; 5-fluorouracil [PMID 14665630, 15546879, 16557594, 16949053, 17982676, 18096571 and 5 more]; Arsenic [PMID 25304211]; Arsenic Trioxide [PMID 17487067, 20458559, 20862710, 21145380, 25574600, 26705709]; Copper [PMID 30911355]; Docetaxel [PMID 16080190, 16797627]; EUK-134 [PMID 25005833].
MDM2 is affected by FR900359 [PMID 37730182]; Glyphosate [PMID 31295307]; Gold [PMID 36057382]; Indeno[1,2,3-cd]pyrene [PMID 32251684]; LY294002 [PMID 16412023]; N,N,N',N'-tetrakis(2-pyridylmethyl)ethylenediamine [PMID 33645215]; N-acetylsphingosine [PMID 18206046]; N-benzyloxycarbonyl-L-leucyl-L-leucyl-L-leucinal [PMID 17575151]; N-methyl-N'-nitro-N-nitrosoguanidine [PMID 12634122]; Nodularin [PMID 30562542]; Nutlin-3 [PMID 16014563, 16439685, 16949053, 19098008, 20422343, 21109480 and 5 more]; Octicizer [PMID 30981936]; PCB138 [PMID 19751709]; PD123319 [PMID 18206046]; PX-866 [PMID 27017931]; Paraoxon-methyl [PMID 18418871]; PhIP [PMID 15635149]; Resveratrol [PMID 15280659, 15542774, 15767336, 16081268, 16369916, 16998810 and 5 more]; Rosiglitazone [PMID 25596134]; S-(1,2-dichlorovinyl)-L-cysteine [PMID 36576512]; Silver [PMID 26014281, 27387714]; T-2 toxin [PMID 26141394, 31863870]; Triptolide [PMID 36990132]; U0126 [PMID 15625077, 20840854]; Vincristine [PMID 16001973, 23649840].
MDM2 is affected by Zinc deficiency [PMID 16636310, 16965791]; acetylsalicylic acid [PMID 20457246]; adefovir pivoxil [PMID 25596134]; aflatoxin B1 [PMID 14600272, 15890375, 19770486, 20106945, 21632981, 21641981 and 10 more]; aflatoxin M1 [PMID 30928695]; alpha-naphthoflavone [PMID 19578757]; alvocidib [PMID 12589031]; amifostine [PMID 14555708]; antimycin A [PMID 33512557]; arsenite(3-) [PMID 30177839, 32406909, 34425169]; atorvastatin [PMID 29630879]; avobenzone [PMID 31016361]; azoxystrobin [PMID 32339800]; benzo[a]pyrene [PMID 9006915, 10837373, 15625077, 17690111, 18096571, 18418871 and 22 more]; benzo[a]pyrene diol epoxide I [PMID 20382639, 26238291, 27694624, 28593498]; biphenyl-4-amine [PMID 32905825]; bis(2-chloroethyl) sulfide [PMID 15674843, 18955075, 33491125]; bis(2-ethylhexyl) phthalate [PMID 31163220]; bisphenol A [PMID 21786754, 24831732, 25181051, 26063408, 29275510, 30816183 and 5 more]; bortezomib [PMID 12393500]; brassinolide [PMID 20833159]; cadmium dichloride [PMID 20525538, 22314386, 25744307]; caffeine [PMID 35688186]; camptothecin [PMID 17555331]; cannabidiol [PMID 27932991, 30713602, 30742662].
MDM2 is affected by cantharidin [PMID 31945315]; capsaicin [PMID 19502594, 19846903]; carbamazepine [PMID 25979313]; carbonyl cyanide p-trifluoromethoxyphenylhydrazone [PMID 16039398]; chelator [PMID 30911355]; chlorambucil [PMID 17476690]; chloroacetaldehyde [PMID 25596134]; chlorpyrifos [PMID 30981936]; cidofovir anhydrous [PMID 25596134]; cinnamaldehyde [PMID 19000754]; cisplatin [PMID 16797627, 21151649, 21552291, 21624110, 24280081, 24880025 and 6 more]; cobalt atom [PMID 24068677]; cobalt dichloride [PMID 19714248]; coumarin [PMID 32578917]; cryptolepine [PMID 16120219]; curcumin [PMID 17332326, 24831732, 26409325]; cyclosporin A [PMID 20106945, 25562108, 25596134]; cylindrospermopsin [PMID 21607682, 32244372]; deguelin [PMID 33512557]; deoxynivalenol [PMID 31863870, 35307453]; diallyl trisulfide [PMID 23754639, 24415872]; diepoxybutane [PMID 20024960]; dimethylarsinic acid [PMID 23192986]; dioxygen [PMID 19502547, 19578757, 19714248, 25596134, 29690507]; disodium selenite [PMID 24383545].
MDM2 is affected by dorsomorphin [PMID 27188386]; doxorubicin [PMID 12187937, 14665630, 14766674, 16949053, 17653088, 17935137 and 11 more]; ethyl methanesulfonate [PMID 23649840]; etoposide [PMID 15459018, 16120219, 17575151, 17935137, 18096571, 25078064 and 4 more]; flame retardant [PMID 26808241]; flavanones [PMID 21616090]; flucytosine [PMID 15592511]; fluoranthene [PMID 17690111]; folic acid [PMID 16361273]; formaldehyde [PMID 18045764, 23649840]; fumonisin B1 [PMID 18206046]; ganciclovir [PMID 15592511]; geldanamycin [PMID 26705709]; gemcitabine [PMID 17039268, 20103597]; hydrogen peroxide [PMID 14689451, 21552291, 21751221, 25005833, 27525270]; hydroquinone [PMID 29221148]; hydroxyurea [PMID 16356682, 18647660]; ifosfamide [PMID 25596134]; irinotecan [PMID 15956246]; leflunomide [PMID 28988120]; leptomycin B [PMID 20803015]; linalool [PMID 19922762]; lipopolysaccharide [PMID 10975854, 23107598, 35953652]; lupeol [PMID 27235710]; mancozeb [PMID 27235710].
MDM2 is affected by menadione [PMID 25005833]; mercury dibromide [PMID 26272509, 27188386]; methotrexate [PMID 17637740, 21624110, 21678067, 24449571]; methyl caffeate; methyl methanesulfonate [PMID 23649840, 25078064]; methylarsonic acid [PMID 23192986]; methylarsonous acid [PMID 23487506]; methylmercury chloride [PMID 28001369]; mitomycin C [PMID 18096571, 20536192]; mono(2-ethylhexyl) phthalate [PMID 24706461]; motexafin gadolinium [PMID 16357179]; nickel atom [PMID 24068677]; nickel dichloride [PMID 23566959, 28552779]; nicotinamide [PMID 16998810]; nitenpyram [PMID 35568224]; ochratoxin A [PMID 30763683]; organometallic compound [PMID 17210701]; ouabain [PMID 31436044]; p-chloromercuribenzoic acid [PMID 26272509, 27188386]; palmatine; paracetamol [PMID 17202762, 21420995, 21807079, 22230336, 26056430, 33387578]; paraquat [PMID 20883675, 32680482, 34097952]; parathion [PMID 17622325]; parathion-methyl [PMID 18418871]; phenobarbital [PMID 19751709].
MDM2 is affected by phenylmercury acetate [PMID 26272509, 27188386]; picoxystrobin [PMID 33512557]; platycodin D [PMID 25431082, 27432230]; poly(vinylpyrrolidone) [PMID 27387714]; potassium bromate [PMID 30559759]; pravastatin [PMID 15625077]; propanal [PMID 26079696]; quercetin [PMID 17973296, 21632981, 21933852, 23727915, 24849437, 31201582]; raloxifene hydrochloride [PMID 27017931]; rotenone [PMID 33512557]; ruthenium atom [PMID 17210701]; ruthenium molecular entity [PMID 17210701]; selinexor [PMID 37899423]; simvastatin [PMID 15625077]; sirolimus [PMID 15625077, 19560264, 21245298]; sodium arsenite [PMID 11353140, 11813266, 12016162, 19010883, 20375080, 20477944 and 6 more]; sorafenib [PMID 26409325]; staurosporine [PMID 15542774]; sunitinib [PMID 31533062]; tamoxifen [PMID 34821461]; tanespimycin [PMID 17157164]; tebufenpyrad [PMID 33512557]; tert-butyl hydroperoxide [PMID 27509014]; thymoquinone [PMID 31433961, 34627931]; titanium dioxide [PMID 21067279].
MDM2 is affected by topotecan [PMID 23376119]; trichostatin A [PMID 28542535]; valproic acid [PMID 23179753, 25979313, 28001369]; vorinostat [PMID 27188386]; wortmannin [PMID 17935137]; zidovudine [PMID 16797627]; zinc acetate [PMID 16357179]; zinc pyrithione [PMID 21424779].
MDM2 is in a complex with G3BP1; IKBKB; MDM4 [PMID 14681455, 14707283, 30689920]; RPL11; TOP2A; TP53 [PMID 10766163, 11070080, 14681455, 14707283, 15210108, 18172499 and 3 more]; TP73.